Relations of Homo sapiens NME9 in Comparative Toxicogenomics Database, through Pathway Commons
This database curates links between chemicals and genes. Its gene-to-gene pairs are inferred by rule, often only because both genes are linked to the same chemical, so the cited papers may not show a direct effect.

NME9 is affected by CGP 52608 [PMID 28238834]; PhIP [PMID 20816883]; benzo[a]pyrene [PMID 27901495]; rotenone [PMID 29955902].
NME9 is in a complex with RORA.